digoxigenin + 2 Fe(II)-[cytochrome c] + 3 H(+) = dihydrodigoxigenin + 2 Fe(III)-[cytochrome c]
Rhea reaction RHEA:62536

Participants:
- digoxigenin [digoxigenin(1−)]: CHEBI:145797; formula C23H33O5, charge -1; SMILES C[C@]12CC[C@H](O)C[C@H]1CC[C@@H]1[C@@H]2C[C@@H](O)[C@]2(C)[C@@H](c3cc(=O)o[cH-]3)CC[C@]12O
- 2 x Fe(II)-[cytochrome c]: GENERIC:10350; reactive part Fe(2+) (CHEBI:29033)
- 3 x H(+) [hydron]: CHEBI:15378; formula H, charge 1; SMILES [H+]
- dihydrodigoxigenin [20,22-dihydrodigoxigenin]: CHEBI:71004; formula C23H36O5, charge 0; SMILES C[C@]12CC[C@H](O)C[C@H]1CC[C@@H]1[C@@H]2C[C@@H](O)[C@]2(C)[C@@H]([C@@H]3COC(=O)C3)CC[C@]12O
- 2 x Fe(III)-[cytochrome c]: GENERIC:14399; reactive part Fe(3+) (CHEBI:29034)
Reaction SMILES (left to right): [H][C@]12CC[C@]3([H])[C@]([H])(C[C@@H](O)[C@@]4(C)[C@]3(O)CC[C@]4([H])C3=CC(=O)O[CH-]3)[C@@]1(C)CC[C@H](O)C2.[Fe+2].[Fe+2].[H+].[H+].[H+]>>[H][C@@]1([C@@]2([H])CC[C@]3(O)[C@]4([H])CC[C@]5([H])C[C@@H](O)CC[C@]5(C)[C@@]4([H])C[C@@H](O)[C@]23C)COC(=O)C1.[Fe+3].[Fe+3]
Status: approved, chemically balanced.

Enzymes curated in Swiss-Prot (1 proteins, 1 organisms):
- Eggerthella lenta (strain ATCC 25559 / DSM 2243 / CCUG 17323 / JCM 9979 / KCTC 3265 / NCTC 11813 / VPI 0255 / 1899 B) (Eubacterium lentum): cgr2, Digoxin reductase (C8WLM1; physiological direction left-to-right; experimental; PMID:29761785)

Literature: PMID:29761785
